Transport (pathway) (part 1 of 3)

ModelSEED model template for archaea, version 6. Each reaction is followed by the functional roles that bring it into a model.

Glycine [extracellular] <=> Glycine [cytosol] (rxn05218; gapfilling)
H2O [extracellular] <=> H2O [cytosol] (rxn05319; spontaneous)
  requires: Aquaporin Z
CO2 [extracellular] <=> CO2 [cytosol] (rxn05467; spontaneous)
O2 [extracellular] => O2 [cytosol] (rxn05468; spontaneous)
AMP [extracellular] + H+ [extracellular] <=> AMP [cytosol] + H+ [cytosol] (rxn05497; gapfilling)
CMP [extracellular] + H+ [extracellular] <=> CMP [cytosol] + H+ [cytosol] (rxn05525; gapfilling)
H2O [cytosol] + ATP [cytosol] + PPi [extracellular] => ADP [cytosol] + Phosphate [cytosol] + PPi [cytosol] + H+ [cytosol] (rxn05635; gapfilling)
ADP [cytosol] + Phosphate [cytosol] + 4 H+ [extracellular] <=> H2O [cytosol] + ATP [cytosol] + 3 H+ [cytosol] (rxn08173; conditional)
  requires: V-type ATP synthase subunit C (EC 3.6.3.14) OR V-type ATP synthase subunit K (EC 3.6.3.14) OR V-type ATP synthase subunit H (EC 3.6.3.14) OR V-type ATP synthase subunit I (EC 3.6.3.14) OR V-type ATP synthase subunit E (EC 3.6.3.14) OR V-type ATP synthase subunit A (EC 3.6.3.14) OR V-type ATP synthase subunit F (EC 3.6.3.14) OR V-type ATP synthase subunit B (EC 3.6.3.14) OR V-type ATP synthase subunit G (EC 3.6.3.14) OR V-type ATP synthase subunit D (EC 3.6.3.14)
H2O [cytosol] + ATP [cytosol] + GSH [extracellular] => ADP [cytosol] + Phosphate [cytosol] + GSH [cytosol] + H+ [cytosol] (rxn08676; conditional)
  requires: Glutothione ABC transporter ATP-binding protein AND Glutathione ABC transporter, permease protein GsiC AND Glutathione ABC transporter, ATP-binding protein GsiA AND Glutothione ABC transporter permease protein AND Glutathione ABC transporter, permease protein GsiD AND Glutathione ABC transporter substrate-binding protein GsiB AND Glutothione ABC transporter periplasmic binding protein
Succinate [extracellular] + 2 H+ [extracellular] => Succinate [cytosol] + 2 H+ [cytosol] (rxn09269; conditional)
  requires: Aerobic C4-dicarboxylate transporter for fumarate, L-malate, D-malate, succunate, aspartate
NADH [cytosol] + NADP [cytosol] + 2 H+ [extracellular] => NAD [cytosol] + NADPH [cytosol] + 2 H+ [cytosol] (rxn09295; conditional)
  requires: NAD(P) transhydrogenase subunit beta (EC 1.6.1.2) AND NAD(P) transhydrogenase C-domain of subunit alpha (EC 1.6.1.2) AND NAD(P) transhydrogenase alpha subunit (EC 1.6.1.2) AND NAD(P) transhydrogenase N-domain of subunit alpha (EC 1.6.1.2) AND Soluble pyridine nucleotide transhydrogenase (EC 1.6.1.1)
H2O [cytosol] + ATP [cytosol] => ADP [cytosol] + Phosphate [cytosol] + H+ [extracellular] (rxn09694; gapfilling)
S-Adenosyl-L-methionine [extracellular] + H+ [extracellular] <=> S-Adenosyl-L-methionine [cytosol] + H+ [cytosol] (rxn09696; gapfilling)
H2O [cytosol] + ATP [cytosol] + Succinate [extracellular] => ADP [cytosol] + Phosphate [cytosol] + Succinate [cytosol] + H+ [cytosol] (rxn10138; gapfilling)
H2O [cytosol] + ATP [cytosol] + H+ [cytosol] => ADP [cytosol] + Phosphate [cytosol] + 2 H+ [extracellular] (rxn10443; gapfilling)
CoA [extracellular] <=> CoA [cytosol] (rxn10832; gapfilling)
Formate [cytosol] + H+ [extracellular] <=> Formate [extracellular] + H+ [cytosol] (rxn10860; gapfilling)
H2O [cytosol] + ATP [cytosol] + Glycine [extracellular] => ADP [cytosol] + Phosphate [cytosol] + Glycine [cytosol] + H+ [cytosol] (rxn10862; gapfilling)
H+ [extracellular] + Galactose [extracellular] <=> H+ [cytosol] + Galactose [cytosol] (rxn11099; gapfilling)
H+ [extracellular] + galacturonate [extracellular] <=> H+ [cytosol] + D-Galacturonate [cytosol] (rxn11100; gapfilling)
H+ [extracellular] + Isoleucine [extracellular] <=> H+ [cytosol] + L-Isoleucine [cytosol] (rxn11110; gapfilling)
H+ [extracellular] + Leucine [extracellular] <=> H+ [cytosol] + L-Leucine [cytosol] (rxn11119; gapfilling)
NH3 [extracellular] + H+ [extracellular] <=> NH3 [cytosol] + H+ [cytosol] (rxn11158; gapfilling)
H+ [extracellular] + Proline [extracellular] <=> L-Proline [cytosol] (rxn11167; gapfilling)
H+ [extracellular] + Valine [extracellular] <=> H+ [cytosol] + L-Valine [cytosol] (rxn11190; gapfilling)
H+ [extracellular] + Ribose [extracellular] <=> H+ [cytosol] + D-Ribose [cytosol] (rxn11277; gapfilling)
H+ [extracellular] + Asparagine [extracellular] <=> H+ [cytosol] + L-Asparagine [cytosol] (rxn11321; gapfilling)
H+ [extracellular] + Histidine [extracellular] <=> H+ [cytosol] + L-Histidine [cytosol] (rxn11327; gapfilling)
H+ [extracellular] + Phenylalanine [extracellular] <=> L-Phenylalanine [cytosol] + H+ [cytosol] (rxn11337; gapfilling)
PPi [extracellular] + 2 H+ [extracellular] <=> PPi [cytosol] + 2 H+ [cytosol] (rxn11395; gapfilling)
GSH [extracellular] + H+ [extracellular] <=> GSH [cytosol] + H+ [cytosol] (rxn12539; gapfilling)
NADP [cytosol] <=> NADP [extracellular] (rxn13360; gapfilling)
NADP [cytosol] + D-Glucose [extracellular] <=> NADPH [cytosol] + H+ [cytosol] + Gluconolactone [extracellular] (rxn13834; gapfilling)
H2O [cytosol] + ATP [cytosol] + Urea [extracellular] => ADP [cytosol] + Phosphate [cytosol] + H+ [cytosol] + Urea [cytosol] (rxn05157; gapfilling)
  requires: Urea ABC transporter, permease protein UrtB AND Urea ABC transporter, urea binding protein AND Urea ABC transporter, ATPase protein UrtD AND Urea ABC transporter, ATPase protein UrtE AND Urea ABC transporter, substrate binding protein UrtA AND Urea ABC transporter, permease protein UrtC
H2O [cytosol] + ATP [cytosol] + Co2+ [extracellular] => ADP [cytosol] + Phosphate [cytosol] + H+ [cytosol] + Co2+ [cytosol] (rxn05166; gapfilling)
  requires: cobalt ABC transporter ATP-binding protein AND Cobalt ABC transporter, permease component CbtK AND Cobalt ECF transporter, transmembrane component of energizing module CbiQ AND Cobalt ABC transporter, periplasmic substrate-binding component CbtJ AND Cobalt ECF transporter, substrate-binding protein CbiM AND Cobalt ABC transporter, ATP-binding component CbtL AND cobalt ABC transporter, ATPase subunit AND Cobalt ECF transporter, additional substrate-binding protein CbiN AND Cobalt ABC transporter, permease protein CbtK AND Cobalt ECF transporter, ATPase component of energizing module CbiO AND cobalt ABC transporter, inner membrane subunit CbiQ AND Cobalt ABC transporter, ATP-binding protein CbtL AND Cobalt ABC transporter, substrate-binding protein CbtJ
H2O [cytosol] + ATP [cytosol] + L-Threonine [extracellular] => ADP [cytosol] + Phosphate [cytosol] + H+ [cytosol] + L-Threonine [cytosol] (rxn05169; gapfilling)
H2O [cytosol] + ATP [cytosol] + D-Aspartate [extracellular] => ADP [cytosol] + Phosphate [cytosol] + H+ [cytosol] + D-Aspartate [cytosol] (rxn05178; gapfilling)
H2O [cytosol] + ATP [cytosol] + Tungsten [extracellular] => ADP [cytosol] + Phosphate [cytosol] + H+ [cytosol] + Tungsten [cytosol] (rxn05182; gapfilling)
H2O [cytosol] + ATP [cytosol] + D-Allose [extracellular] => ADP [cytosol] + Phosphate [cytosol] + H+ [cytosol] + D-Allose [cytosol] (rxn05185; gapfilling)
  requires: D-allose ABC transporter, permease component AND D-allose ABC transporter, substrate-binding protein AND D-allose ABC transporter, ATP-binding protein AND D-allose ABC transporter, substrate-binding component AND D-allose ABC transporter, ATPase component AND D-allose ABC transporter, permease protein
H2O [cytosol] + ATP [cytosol] + Fe-enterochlin [extracellular] => ADP [cytosol] + Phosphate [cytosol] + H+ [cytosol] + Fe-enterochlin [cytosol] (rxn05190; gapfilling)
H2O [cytosol] + ATP [cytosol] + Alkylphosphonate [extracellular] => ADP [cytosol] + Phosphate [cytosol] + H+ [cytosol] + Alkylphosphonate [cytosol] (rxn05191; gapfilling)
H2O [cytosol] + ATP [cytosol] + 2-(beta-D-Glucosyl)-sn-glycerol [extracellular] => ADP [cytosol] + Phosphate [cytosol] + H+ [cytosol] + 2-(beta-D-Glucosyl)-sn-glycerol [cytosol] (rxn05194; gapfilling)
H2O [cytosol] + ATP [cytosol] + Fe+3 [extracellular] => ADP [cytosol] + Phosphate [cytosol] + H+ [cytosol] + Fe+3 [cytosol] (rxn05195; universal)
  requires: Fe3+ ABC transporter, ATP-binding protein AND iron(III) ABC transporter AND iron(III) ABC transporter, periplasmic iron-binding protein (ceuE) AND Iron(III) ABC transporter, permease protein AND iron(III) ABC transporter, solute-binding protein AND iron(III) ABC transporter, ATP-binding protein AND Fe3+ ABC transporter substrate-binding protein AND Iron (III) ABC transporter, periplasmic-binding protein
H2O [cytosol] + ATP [cytosol] + Glutamine [extracellular] => ADP [cytosol] + Phosphate [cytosol] + H+ [cytosol] + Glutamine [cytosol] (rxn05196; gapfilling)
H+ [extracellular] + Guanine [extracellular] <=> H+ [cytosol] + Guanine [cytosol] (rxn05203; gapfilling)
Phosphate [extracellular] + Na+ [extracellular] <=> Phosphate [cytosol] + Na+ [cytosol] (rxn05210; gapfilling)
Cu2+ [extracellular] <=> Cu2+ [cytosol] (rxn05212; gapfilling)
L-Asparagine [extracellular] <=> L-Asparagine [cytosol] (rxn05220; gapfilling)
L-Tryptophan [extracellular] <=> L-Tryptophan [cytosol] (rxn05222; gapfilling)
H2O [cytosol] + ATP [cytosol] + L-Cysteine [extracellular] => ADP [cytosol] + Phosphate [cytosol] + H+ [cytosol] + L-Cysteine [cytosol] (rxn05237; conditional)
  requires: Cysteine ABC transporter, substrate-binding protein AND Cysteine ABC transporter, ATP-binding protein AND Cysteine ABC transporter, permease protein
Sulfate [extracellular] <=> Sulfate [cytosol] (rxn05238; gapfilling)
L-Leucine [extracellular] + Na+ [extracellular] <=> L-Leucine [cytosol] + Na+ [cytosol] (rxn05240; gapfilling)
L-Isoleucine [extracellular] + Na+ [extracellular] <=> L-Isoleucine [cytosol] + Na+ [cytosol] (rxn05241; gapfilling)
L-Valine [extracellular] + Na+ [extracellular] <=> L-Valine [cytosol] + Na+ [cytosol] (rxn05242; gapfilling)
L-Valine [extracellular] <=> L-Valine [cytosol] (rxn05245; gapfilling)
H+ [extracellular] + Folate [extracellular] <=> H+ [cytosol] + Folate [cytosol] (rxn05255; gapfilling)
H+ [extracellular] + L-Histidine [extracellular] <=> H+ [cytosol] + L-Histidine [cytosol] (rxn05299; conditional)
H+ [extracellular] + PAN [extracellular] <=> H+ [cytosol] + PAN [cytosol] (rxn05308; gapfilling)
Niacin [extracellular] <=> Niacin [cytosol] (rxn05310; gapfilling)
Pyruvate [extracellular] + H+ [extracellular] <=> Pyruvate [cytosol] + H+ [cytosol] (rxn05469; universal)
  requires: Pyruvate:H+ symporter BtsT
H+ [extracellular] + GMP [extracellular] <=> H+ [cytosol] + GMP [cytosol] (rxn05471; gapfilling)
H+ [extracellular] + Saligenin [extracellular] <=> H+ [cytosol] + Saligenin [cytosol] (rxn05472; gapfilling)
H+ [extracellular] + 2-Phosphoglycolate [extracellular] <=> H+ [cytosol] + 2-Phosphoglycolate [cytosol] (rxn05473; gapfilling)
H+ [extracellular] + 2-Phospho-D-glycerate [extracellular] <=> H+ [cytosol] + 2-Phospho-D-glycerate [cytosol] (rxn05474; gapfilling)
H+ [extracellular] + 3-aminobutanoic acid [extracellular] <=> H+ [cytosol] + 3-aminobutanoic acid [cytosol] (rxn05475; gapfilling)
H+ [extracellular] + 3'-AMP [extracellular] <=> H+ [cytosol] + 3'-AMP [cytosol] (rxn05476; gapfilling)
H+ [extracellular] + 3'-CMP [extracellular] <=> H+ [cytosol] + 3'-CMP [cytosol] (rxn05477; gapfilling)
H+ [extracellular] + Gp [extracellular] <=> H+ [cytosol] + Gp [cytosol] (rxn05478; gapfilling)
H+ [extracellular] + 3-Phosphoglycerate [extracellular] <=> H+ [cytosol] + 3-Phosphoglycerate [cytosol] (rxn05479; gapfilling)
H+ [extracellular] + 3'-UMP [extracellular] <=> H+ [cytosol] + 3'-UMP [cytosol] (rxn05480; gapfilling)
H+ [extracellular] + 5-Methylthio-D-ribose [extracellular] <=> H+ [cytosol] + 5-Methylthio-D-ribose [cytosol] (rxn05481; gapfilling)
H+ [extracellular] + 6-Phospho-D-gluconate [extracellular] <=> H+ [cytosol] + 6-Phospho-D-gluconate [cytosol] (rxn05482; gapfilling)
L-Lyxitol [extracellular] <=> L-Lyxitol [cytosol] (rxn05483; gapfilling)
H+ [extracellular] + N-Acetyl-D-mannosamine [extracellular] <=> H+ [cytosol] + N-Acetyl-D-mannosamine [cytosol] (rxn05486; gapfilling)
H+ [extracellular] + Neu5Ac [extracellular] <=> H+ [cytosol] + Neu5Ac [cytosol] (rxn05487; gapfilling)
Acetate [extracellular] + H+ [extracellular] <=> Acetate [cytosol] + H+ [cytosol] (rxn05488; universal)
  requires: Succinate-acetate/proton symporter SatP
H2O [cytosol] + ATP [cytosol] + ACTN [extracellular] => ADP [cytosol] + Phosphate [cytosol] + H+ [cytosol] + ACTN [cytosol] (rxn05489; gapfilling)
H2O [cytosol] + ATP [cytosol] + ACTN [cytosol] => ADP [cytosol] + Phosphate [cytosol] + H+ [cytosol] + ACTN [extracellular] (rxn05490; gapfilling)
H+ [extracellular] + Adenine [extracellular] <=> H+ [cytosol] + Adenine [cytosol] (rxn05491; gapfilling)
  requires: Nucleoside permease nupG OR Nucleoside:H+ symporter:Major facilitator superfamily MFS_1 OR Nucleoside:H+ symporter:Major facilitator superfamily OR nucleoside:H+ symporter OR Adenine permease AdeP OR Adenine permease AdeQ
H+ [extracellular] + beta-Alanine [extracellular] <=> H+ [cytosol] + beta-Alanine [cytosol] (rxn05495; gapfilling)
L-Alanine [extracellular] + H+ [extracellular] <=> L-Alanine [cytosol] + H+ [cytosol] (rxn05496; conditional)
  requires: Putative alanine/glycine transport protein OR Sodium:alanine symporter family protein
Antimonite [cytosol] <=> Antimonite [extracellular] (rxn05498; gapfilling)
D-Arabinose [extracellular] <=> D-Arabinose [cytosol] (rxn05499; gapfilling)
H+ [extracellular] + Phosphoarginine [extracellular] <=> H+ [cytosol] + Phosphoarginine [cytosol] (rxn05502; gapfilling)
Na+ [extracellular] + Bile acid [extracellular] <=> Na+ [cytosol] + Bile acid [cytosol] (rxn05510; gapfilling)
H+ [extracellular] + BDOH [extracellular] <=> H+ [cytosol] + BDOH [cytosol] (rxn05511; gapfilling)
H2O [cytosol] + ATP [cytosol] + Ca2+ [cytosol] => ADP [cytosol] + Phosphate [cytosol] + Ca2+ [extracellular] + H+ [cytosol] (rxn05513; gapfilling)
  requires: Cadmium-transporting ATPase (EC 3.6.3.3) AND Cadmium, zinc and cobalt-transporting P-type ATPase (EC 3.6.3.3) (EC 3.6.3.5)
H+ [extracellular] + Chorismate [extracellular] <=> H+ [cytosol] + Chorismate [cytosol] (rxn05519; gapfilling)
Mn2+ [extracellular] + H+ [extracellular] + Citrate [extracellular] <=> Mn2+ [cytosol] + H+ [cytosol] + Citrate [cytosol] (rxn05520; gapfilling)
H+ [extracellular] + Citrate [extracellular] + Ni2+ [extracellular] <=> H+ [cytosol] + Citrate [cytosol] + Ni2+ [cytosol] (rxn05521; gapfilling)
H+ [extracellular] + Citrate [extracellular] + Co2+ [extracellular] <=> H+ [cytosol] + Citrate [cytosol] + Co2+ [cytosol] (rxn05522; gapfilling)
Zn2+ [extracellular] + H+ [extracellular] + Citrate [extracellular] <=> Zn2+ [cytosol] + H+ [cytosol] + Citrate [cytosol] (rxn05523; gapfilling)
H+ [extracellular] + Cys-Gly [extracellular] <=> H+ [cytosol] + Cys-Gly [cytosol] (rxn05529; gapfilling)
H+ [extracellular] + Dextrin [extracellular] <=> H+ [cytosol] + Dextrin [cytosol] (rxn05531; gapfilling)
Glycerone [extracellular] <=> Glycerone [cytosol] (rxn05532; gapfilling)
H2O [cytosol] + ATP [cytosol] + Djenkolate [extracellular] => ADP [cytosol] + Phosphate [cytosol] + H+ [cytosol] + Djenkolate [cytosol] (rxn05548; gapfilling)
H2O [cytosol] + ATP [cytosol] + Ectoine [extracellular] => ADP [cytosol] + Phosphate [cytosol] + H+ [cytosol] + Ectoine [cytosol] (rxn05550; gapfilling)
  requires: Ectoine/hydroxyectoine ABC transporter solute-binding protein, EhuB AND Ectoine/hydroxyectoine ABC transporter permease protein, EhuD AND Ectoine/hydroxyectoine ABC transporter permease protein, EhuC AND Ectoine/hydroxyectoine ABC transporter ATP-binding protein, EhuA
H+ [extracellular] + Ethanol [cytosol] => H+ [cytosol] + Ethanol [extracellular] (rxn05553; gapfilling)
2 Phosphate [cytosol] + D-fructose-6-phosphate [extracellular] <=> 2 Phosphate [extracellular] + D-fructose-6-phosphate [cytosol] (rxn05554; gapfilling)
H2O [cytosol] + ATP [cytosol] + Ferroxamine [extracellular] => ADP [cytosol] + Phosphate [cytosol] + H+ [cytosol] + Ferroxamine [cytosol] (rxn05558; gapfilling)
2 Phosphate [cytosol] + Glucose-1-phosphate [extracellular] <=> 2 Phosphate [extracellular] + Glucose-1-phosphate [cytosol] (rxn05562; gapfilling)
D-Glucosamine phosphate [extracellular] <=> D-Glucosamine phosphate [cytosol] (rxn05568; gapfilling)
H2O [cytosol] + ATP [cytosol] + gamma-butyrobetaine [extracellular] => ADP [cytosol] + Phosphate [cytosol] + H+ [cytosol] + gamma-butyrobetaine [cytosol] (rxn05570; gapfilling)
Glyoxalate [extracellular] + H+ [extracellular] <=> Glyoxalate [cytosol] + H+ [cytosol] (rxn05577; gapfilling)
Glycogen [extracellular] <=> Glycogen [cytosol] (rxn05580; gapfilling)
Hg2+ [extracellular] <=> Hg2+ [cytosol] (rxn05586; gapfilling)
H+ [extracellular] + Isocitrate [extracellular] <=> H+ [cytosol] + Isocitrate [cytosol] (rxn05590; gapfilling)
H+ [extracellular] + K+ [extracellular] <=> H+ [cytosol] + K+ [cytosol] (rxn05595; gapfilling)
  requires: Kup system potassium uptake protein OR Trk potassium uptake system protein TrkH OR Trk potassium uptake system protein TrkA OR Trk potassium uptake system protein TrkG
H2O [cytosol] + ATP [cytosol] + Lanthionine [extracellular] => ADP [cytosol] + Phosphate [cytosol] + H+ [cytosol] + Lanthionine [cytosol] (rxn05597; gapfilling)
H2O [cytosol] + ATP [cytosol] + Lipoate [extracellular] => ADP [cytosol] + Phosphate [cytosol] + H+ [cytosol] + Lipoate [cytosol] (rxn05601; gapfilling)
H+ [extracellular] + D-Malate [extracellular] <=> H+ [cytosol] + D-Malate [cytosol] (rxn05603; gapfilling)
  requires: Na+/H+-dicarboxylate symporter
H+ [extracellular] + D-Mannose1-phosphate [extracellular] <=> H+ [cytosol] + D-Mannose1-phosphate [cytosol] (rxn05609; gapfilling)
L-Methionine [cytosol] + H+ [extracellular] <=> L-Methionine [extracellular] + H+ [cytosol] (rxn05615; gapfilling)
  requires: L-methionine and branched-chain amino acid export protein YjeH
NAC [extracellular] <=> NAC [cytosol] (rxn05623; gapfilling)
H+ [extracellular] + Nitrite [cytosol] <=> H+ [cytosol] + Nitrite [extracellular] (rxn05626; gapfilling)
Ornithine [extracellular] + H+ [extracellular] <=> Ornithine [cytosol] + H+ [cytosol] (rxn05628; gapfilling)
H+ [extracellular] + Palatinose [extracellular] <=> H+ [cytosol] + Palatinose [cytosol] (rxn05629; gapfilling)
Phosphoenolpyruvate [extracellular] + H+ [extracellular] <=> Phosphoenolpyruvate [cytosol] + H+ [cytosol] (rxn05630; gapfilling)
H+ [extracellular] + Propionate [extracellular] <=> H+ [cytosol] + Propionate [cytosol] (rxn05634; gapfilling)
H+ [extracellular] + Urate [extracellular] <=> H+ [cytosol] + Urate [cytosol] (rxn05636; gapfilling)
  requires: Uric acid:proton symporter UacT
H2O [cytosol] + ATP [cytosol] + Octodecanoyl-ACP [extracellular] => ADP [cytosol] + Phosphate [cytosol] + H+ [cytosol] + Octodecanoyl-ACP [cytosol] (rxn05637; gapfilling)
H+ [extracellular] + D-O-Phosphoserine [extracellular] <=> H+ [cytosol] + D-O-Phosphoserine [cytosol] (rxn05639; gapfilling)
H+ [extracellular] + phosphoserine [extracellular] <=> H+ [cytosol] + phosphoserine [cytosol] (rxn05640; gapfilling)
H2O [cytosol] + ATP [cytosol] + Puromycin [cytosol] => ADP [cytosol] + Phosphate [cytosol] + H+ [cytosol] + Puromycin [extracellular] (rxn05641; gapfilling)
H+ [extracellular] + Melitose [extracellular] <=> H+ [cytosol] + Melitose [cytosol] (rxn05643; gapfilling)
H+ [extracellular] + Spermidine [cytosol] => H+ [cytosol] + Spermidine [extracellular] (rxn05652; gapfilling)
  requires: Spermidine export protein mdtI OR Spermidine export protein mdtJ
L-Sorbose [extracellular] <=> L-Sorbose [cytosol] (rxn05653; gapfilling)
H2O [cytosol] + ATP [cytosol] + Thioglycolate [extracellular] => ADP [cytosol] + Phosphate [cytosol] + H+ [cytosol] + Thioglycolate [cytosol] (rxn05657; gapfilling)
H+ [extracellular] + Thymine [extracellular] <=> H+ [cytosol] + Thymine [cytosol] (rxn05659; gapfilling)
  requires: Pyrimidine permease RutG OR Pyrimidine permease
H+ [extracellular] + Trimetaphosphate [extracellular] <=> H+ [cytosol] + Trimetaphosphate [cytosol] (rxn05661; gapfilling)
H+ [extracellular] + UMP [extracellular] <=> H+ [cytosol] + UMP [cytosol] (rxn05665; gapfilling)
H+ [extracellular] + D-Glutamate [extracellular] <=> H+ [cytosol] + D-Glutamate [cytosol] (rxn05672; gapfilling)
H+ [extracellular] + Citrulline [extracellular] <=> H+ [cytosol] + Citrulline [cytosol] (rxn05674; gapfilling)
H+ [extracellular] + D-mannose-6-phosphate [extracellular] <=> H+ [cytosol] + D-mannose-6-phosphate [cytosol] (rxn05676; gapfilling)
H+ [extracellular] + Quinol [extracellular] <=> H+ [cytosol] + Quinol [cytosol] (rxn05678; gapfilling)
H+ [extracellular] + dTMP [extracellular] <=> H+ [cytosol] + dTMP [cytosol] (rxn05679; gapfilling)
H+ [extracellular] + L-Homoserine [extracellular] <=> H+ [cytosol] + L-Homoserine [cytosol] (rxn05684; gapfilling)
H+ [extracellular] + Ribitol [extracellular] <=> H+ [cytosol] + Ribitol [cytosol] (rxn05685; gapfilling)
H+ [extracellular] + Tyramine [extracellular] <=> H+ [cytosol] + Tyramine [cytosol] (rxn05686; gapfilling)
H+ [extracellular] + D-Tagatose [extracellular] <=> H+ [cytosol] + D-Tagatose [cytosol] (rxn05689; gapfilling)
H+ [extracellular] + D-Fucose [extracellular] <=> H+ [cytosol] + D-Fucose [cytosol] (rxn05690; gapfilling)
H+ [extracellular] + L-Fucose [extracellular] <=> H+ [cytosol] + L-Fucose [cytosol] (rxn05691; gapfilling)
  requires: Fucose permease
H+ [extracellular] + L-Lyxose [extracellular] <=> H+ [cytosol] + L-Lyxose [cytosol] (rxn05692; gapfilling)
H+ [extracellular] + Stachyose [extracellular] <=> H+ [cytosol] + Stachyose [cytosol] (rxn05693; gapfilling)
H+ [extracellular] + 5-Oxoproline [extracellular] <=> H+ [cytosol] + 5-Oxoproline [cytosol] (rxn05694; gapfilling)
H+ [extracellular] + Inulin [extracellular] <=> H+ [cytosol] + Inulin [cytosol] (rxn05695; gapfilling)
H+ [extracellular] + Glucosaminate [extracellular] <=> H+ [cytosol] + Glucosaminate [cytosol] (rxn05696; gapfilling)
H+ [extracellular] + D-Psicose [extracellular] <=> H+ [cytosol] + D-Psicose [cytosol] (rxn05697; gapfilling)
H+ [extracellular] + Lactulose [extracellular] <=> H+ [cytosol] + Lactulose [cytosol] (rxn05698; gapfilling)
H+ [extracellular] + Gentiobiose [extracellular] <=> H+ [cytosol] + Gentiobiose [cytosol] (rxn05699; gapfilling)
H+ [extracellular] + Amygdalin [extracellular] <=> H+ [cytosol] + Amygdalin [cytosol] (rxn05700; gapfilling)
H+ [extracellular] + Hydroxylamine [extracellular] <=> H+ [cytosol] + Hydroxylamine [cytosol] (rxn05703; gapfilling)
H+ [extracellular] + Methanamine [extracellular] <=> H+ [cytosol] + Methanamine [cytosol] (rxn05704; gapfilling)
H+ [extracellular] + Histamine [extracellular] <=> H+ [cytosol] + Histamine [cytosol] (rxn05706; gapfilling)
H+ [extracellular] + Formamide [extracellular] <=> H+ [cytosol] + Formamide [cytosol] (rxn05708; gapfilling)
H+ [extracellular] + D-Lysine [extracellular] <=> H+ [cytosol] + D-Lysine [cytosol] (rxn05709; gapfilling)
H+ [extracellular] + Ethylamine [extracellular] <=> H+ [cytosol] + Ethylamine [cytosol] (rxn05710; gapfilling)
H+ [extracellular] + D-Asparagine [extracellular] <=> H+ [cytosol] + D-Asparagine [cytosol] (rxn05711; gapfilling)
H+ [extracellular] + D-Chondrosamine [extracellular] <=> H+ [cytosol] + D-Chondrosamine [cytosol] (rxn05713; gapfilling)
H+ [extracellular] + D-Mannosamine [extracellular] <=> H+ [cytosol] + D-Mannosamine [cytosol] (rxn05714; gapfilling)
H+ [extracellular] + D-Valine [extracellular] <=> H+ [cytosol] + D-Valine [cytosol] (rxn05715; gapfilling)
H+ [extracellular] + Phosphoethanolamine [extracellular] <=> H+ [cytosol] + Phosphoethanolamine [cytosol] (rxn05716; gapfilling)
H+ [extracellular] + Triphosphate [extracellular] <=> H+ [cytosol] + Triphosphate [cytosol] (rxn05717; gapfilling)
H+ [extracellular] + Phosphocholine [extracellular] <=> H+ [cytosol] + Phosphocholine [cytosol] (rxn05718; gapfilling)
H+ [extracellular] + 3',5'-Cyclic CMP [extracellular] <=> H+ [cytosol] + 3',5'-Cyclic CMP [cytosol] (rxn05719; gapfilling)
H+ [extracellular] + cGMP [extracellular] <=> H+ [cytosol] + cGMP [cytosol] (rxn05720; gapfilling)
H+ [extracellular] + AMP 2'-phosphate [extracellular] <=> H+ [cytosol] + AMP 2'-phosphate [cytosol] (rxn05721; gapfilling)
H+ [extracellular] + Thiamine phosphate [extracellular] <=> H+ [cytosol] + Thiamine phosphate [cytosol] (rxn05722; gapfilling)
H+ [extracellular] + Phosphocreatine [extracellular] <=> H+ [cytosol] + Phosphocreatine [cytosol] (rxn05723; gapfilling)
H+ [extracellular] + 2'-Cytidylic acid [extracellular] <=> H+ [cytosol] + 2'-Cytidylic acid [cytosol] (rxn05724; gapfilling)
H+ [extracellular] + Ciliatine [extracellular] <=> H+ [cytosol] + Ciliatine [cytosol] (rxn05725; gapfilling)
H+ [extracellular] + Fosfonet [extracellular] <=> H+ [cytosol] + Fosfonet [cytosol] (rxn05726; gapfilling)
H+ [extracellular] + 2-Deoxy-D-glucose 6-phosphate [extracellular] <=> H+ [cytosol] + 2-Deoxy-D-glucose 6-phosphate [cytosol] (rxn05727; gapfilling)
H+ [extracellular] + H2S2O3 [extracellular] <=> H+ [cytosol] + H2S2O3 [cytosol] (rxn05728; gapfilling)
H+ [extracellular] + Tetrathionate [extracellular] <=> H+ [cytosol] + Tetrathionate [cytosol] (rxn05730; universal)
H+ [extracellular] + Taurocholate [extracellular] <=> H+ [cytosol] + Taurocholate [cytosol] (rxn05731; gapfilling)
2 H+ [cytosol] + Nitrate [cytosol] + mql7 [cytosol] <=> H2O [cytosol] + 2 H+ [extracellular] + Nitrite [cytosol] + Menaquinone 7 [cytosol] (rxn05748; gapfilling)
(R)-1,2-Propanediol [cytosol] <=> (R)-1,2-Propanediol [extracellular] (rxn07919; spontaneous)
Acetaldehyde [cytosol] <=> Acetaldehyde [extracellular] (rxn08032; spontaneous)
Phosphoenolpyruvate [cytosol] + N-Acetylmuramate [extracellular] + H+ [cytosol] => Pyruvate [cytosol] + MurNAc 6-phosphate [cytosol] (rxn08048; conditional)
  requires: PTS system, N-acetylmuramic acid-specific IIA component (EC 2.7.1.192) AND PTS system, N-acetylmuramic acid-specific IIC component AND PTS system, N-acetylmuramic acid-specific IIB component (EC 2.7.1.69) AND PTS system, N-acetylmuramic acid-specific IIC component (EC 2.7.1.69) AND PTS system, N-acetylmuramic acid-specific IIB component (EC 2.7.1.192)
Acetate [extracellular] + Na+ [extracellular] <=> Acetate [cytosol] + Na+ [cytosol] (rxn08062; conditional)
  requires: Acetate permease ActP (cation/acetate symporter)
H2O [cytosol] + ATP [cytosol] + Calomide [extracellular] => ADP [cytosol] + Phosphate [cytosol] + H+ [cytosol] + Calomide [cytosol] (rxn08070; conditional)
  requires: Vitamin B12 ABC transporter, permease component BtuC AND Vitamin B12 ABC transporter, ATPase component BtuD AND Vitamin B12 ABC transporter, B12-binding component BtuF AND Vitamin B12 ABC transporter, ATP-binding protein BtuD AND Vitamin B12 ABC transporter, permease protein BtuC AND Vitamin B12 ABC transporter, substrate-binding protein BtuF
H+ [extracellular] + Ag [cytosol] <=> H+ [cytosol] + Ag [extracellular] (rxn08091; gapfilling)
H2O [cytosol] + ATP [cytosol] + Ala-Ala [extracellular] => ADP [cytosol] + Phosphate [cytosol] + H+ [cytosol] + Ala-Ala [cytosol] (rxn08098; conditional)
  requires: Dipeptide transport ATP-binding protein DppD (TC 3.A.1.5.2) AND Dipeptide transport system permease protein DppB (TC 3.A.1.5.2) AND Dipeptide-binding ABC transporter, periplasmic substrate-binding component DppA (TC 3.A.1.5.2) AND Dipeptide-binding ABC transporter, periplasmic substrate-binding component (TC 3.A.1.5.2) AND Dipeptide transport ATP-binding protein DppF (TC 3.A.1.5.2) AND Dipeptide ABC transporter, ATP-binding protein DppF (TC 3.A.1.5.2) AND Dipeptide ABC transporter, permease protein DppB (TC 3.A.1.5.2) AND Dipeptide transport system permease protein DppC (TC 3.A.1.5.2) AND Dipeptide ABC transporter, permease protein DppC (TC 3.A.1.5.2) AND Dipeptide ABC transporter, substrate-binding protein DppA (TC 3.A.1.5.2) AND Dipeptide ABC transporter, ATP-binding protein DppD (TC 3.A.1.5.2)
L-Arginine [extracellular] + Agmatine [cytosol] <=> L-Arginine [cytosol] + Agmatine [extracellular] (rxn08152; conditional)
  requires: Arginine/agmatine antiporter
L-Arginine [extracellular] + Ornithine [cytosol] <=> L-Arginine [cytosol] + Ornithine [extracellular] (rxn08153; conditional)
  requires: Arginine/ornithine antiporter ArcD
L-Ascorbate [extracellular] + Phosphoenolpyruvate [cytosol] <=> Pyruvate [cytosol] + L-Ascorbate 6-phosphate [cytosol] (rxn08158; conditional)
  requires: PTS system, 3-keto-L-gulonate/L-ascorbate specific IIC component (SgaT) AND PTS system, ascorbate-specific IIA component (EC 2.7.1.194) AND PTS system, 3-keto-L-gulonate/L-ascorbate specific IIB component (SgaB) AND Ascorbate-specific PTS system, EIIA component (EC 2.7.1.-) AND Ascorbate-specific PTS system, EIIC component AND PTS system, ascorbate-specific IIA component AND PTS system, ascorbate-specific IIC component AND PTS system, ascorbate-specific IIB component (EC 2.7.1.194) AND Ascorbate-specific PTS system, EIIB component (EC 2.7.1.69) AND PTS system, 3-keto-L-gulonate/L-ascorbate specific IIA component (PtxA)
H2O [cytosol] + ATP [cytosol] + L-Asparagine [extracellular] => ADP [cytosol] + Phosphate [cytosol] + H+ [cytosol] + L-Asparagine [cytosol] (rxn08160; conditional)
  requires: Glutamate/glutamine/aspartate/asparagine ABC transporter, permease protein 1 BztB AND Glutamate/glutamine/aspartate/asparagine ABC transporter, permease protein 2 BztC AND Glutamate/glutamine/aspartate/asparagine ABC transporter, ATP-binding protein AND Glutamate/glutamine/aspartate/asparagine ABC transporter, ATP-binding protein BztD AND Glutamate/glutamine/aspartate/asparagine ABC transporter, periplasmic substrate-binding protein AND Glutamate/glutamine/aspartate/asparagine ABC transporter, substrate-binding protein BztA
L-Aspartate [extracellular] + 2 H+ [extracellular] <=> L-Aspartate [cytosol] + 2 H+ [cytosol] (rxn08169; conditional)
  requires: Aerobic C4-dicarboxylate transporter for fumarate, L-malate, D-malate, succunate, aspartate
L-Lysine [extracellular] + H+ [extracellular] + Cadaverine [cytosol] <=> L-Lysine [cytosol] + H+ [cytosol] + Cadaverine [extracellular] (rxn08187; conditional)
  requires: Lysine/cadaverine antiporter membrane protein CadB
H2O [cytosol] + ATP [cytosol] + Cbl [extracellular] => ADP [cytosol] + Phosphate [cytosol] + H+ [cytosol] + Cbl [cytosol] (rxn08192; conditional)
  requires: Vitamin B12 ABC transporter, ATP-binding protein BtuD AND Vitamin B12 ABC transporter, permease component BtuC AND Outer membrane vitamin B12 receptor BtuB AND Vitamin B12 ABC transporter, B12-binding component BtuF AND Vitamin B12 ABC transporter, permease protein BtuC AND Vitamin B12 ABC transporter, substrate-binding protein BtuF AND Vitamin B12 ABC transporter, ATPase component BtuD
H+ [extracellular] + Choline [extracellular] <=> H+ [cytosol] + Choline [cytosol] (rxn08213; conditional)
  requires: High-affinity choline uptake protein BetT OR Betaine/carnitine/choline transporter (BCCT) family
Succinate [cytosol] + Citrate [extracellular] <=> Succinate [extracellular] + Citrate [cytosol] (rxn08216; conditional)
  requires: Citrate Succinate antiporter (TC 2.A.47.3.2)
H+ [cytosol] + 2 Cl- [extracellular] <=> H+ [extracellular] + 2 Cl- [cytosol] (rxn08233; conditional)
  requires: Voltage-gated H(+)/2Cl(-) exchange transporter ClcA
Cl- [extracellular] <=> Cl- [cytosol] (rxn08234; conditional)
  requires: Chloride channel protein
Co2+ [cytosol] <=> Co2+ [extracellular] (rxn08241; conditional)
  requires: Magnesium and cobalt transport protein CorA
H+ [extracellular] + Carnitine [extracellular] <=> H+ [cytosol] + Carnitine [cytosol] (rxn08262; conditional)
  requires: Betaine/carnitine/choline transporter (BCCT) family
Carnitine [extracellular] + gamma-butyrobetaine [cytosol] <=> Carnitine [cytosol] + gamma-butyrobetaine [extracellular] (rxn08263; conditional)
  requires: L-carnitine/gamma-butyrobetaine antiporter
Cu2+ [cytosol] + H+ [extracellular] => Cu2+ [extracellular] + H+ [cytosol] (rxn08275; conditional)
  requires: Copper/silver efflux RND transporter, transmembrane protein CusA AND Copper/silver efflux RND transporter, outer membrane protein CusC AND Copper/silver efflux RND transporter, periplasmic protein CusF AND Copper/silver efflux RND transporter, membrane fusion protein CusB
H+ [extracellular] + Cyanate [extracellular] <=> H+ [cytosol] + Cyanate [cytosol] (rxn08278; conditional)
  requires: Cyanate transport protein CynX
H+ [extracellular] + Deoxyguanosine [extracellular] <=> H+ [cytosol] + Deoxyguanosine [cytosol] (rxn08323; conditional)
  requires: Nucleoside permease NupC OR Nucleoside permease nupG
H+ [extracellular] + Deoxyinosine [extracellular] <=> H+ [cytosol] + Deoxyinosine [cytosol] (rxn08343; conditional)
  requires: Nucleoside permease NupC OR Nucleoside permease nupG
H+ [extracellular] + D-Lactate [extracellular] <=> H+ [cytosol] + D-Lactate [cytosol] (rxn08350; universal)
DMSO [extracellular] + Menaquinol 8 [cytosol] => H2O [extracellular] + Methyl sulfide [extracellular] + Menaquinone 8 [cytosol] (rxn08355; conditional)
  requires: Anaerobic dimethyl sulfoxide reductase chain A (EC 1.8.5.3) AND Anaerobic dimethyl sulfoxide reductase chain B (EC 1.8.5.3), iron-sulfur binding subunit AND Anaerobic dimethyl sulfoxide reductase chain B (EC 1.8.5.3) AND Anaerobic dimethyl sulfoxide reductase chain C (EC 1.8.5.3) AND Anaerobic dimethyl sulfoxide reductase chain A (EC 1.8.5.3), molybdopterin-binding domain AND Anaerobic dimethyl sulfoxide reductase chain C (EC 1.8.5.3), anchor subunit